EC 3.2.1.201: exo-chitinase (reducing end)

Reaction catalysed:
- Hydrolysis of N,N'-diacetylchitobiose from the reducing end of chitin and chitodextrins
Comments:
- The enzyme hydrolyzes the second glycosidic (1->4) linkage from reducing ends of chitin and chitodextrin molecules, liberating N,N'-diacetylchitobiose disaccharides. cf. EC 3.2.1.200.
Class: Hydrolases (EC 3.-.-.-) > Glycosylases (EC 3.2.-.-) > Glycosidases, i.e. enzymes hydrolyzing O- and S-glycosyl compounds (EC 3.2.1.-)
